Sulfonamide antibacterial
KEGG drug group DG01787

Class:
- Antibacterial

Members:
- Short-acting sulfonamide
- D01526  Sulfisomidine (JAN)
- D00870  Sulfamethizole (JP19/USP/INN)
- DG00597  Sulfadimidine
- D02436  Sulfamethazine (USP); Sulfadimidine (INN)
- D08539  Sulfadimidine sodium
- D02434  Sulfapyridine (USP/INN)
- DG00598  Sulfafurazole
- D00450  Sulfisoxazole (JP19/USP); Sulfafurazole (INN)
- D05956  Sulfisoxazole acetyl (USP); Acetylsulfisoxazole (JAN)
- D05957  Sulfisoxazole diolamine (USAN)
- D08543  Sulfanilamide (INN)
- D01047  Sulfathiazole (USP/INN)
- D07239  Sulfathiourea (INN)
- D02440  Phthalylsulfathiazole (INN)
- D02437  Sulfaguanidine (INN)
- DG00088  Succinylsulfathiazole
- D07060  Succinylsulfathiazole (INN)
- D02447  Succinylsulfathiazole
- DG01124  Sulfacetamide
- D05947  Sulfacetamide (USP/INN)
- D00871  Sulfacetamide sodium (USP)  <US>
- Intermediate-acting sulfonamide
- DG02848  Sulfamethoxazole
- D00447  Sulfamethoxazole (JP19/USP/INN)
- D01601  Acetylsulfamethoxazole (JAN)
- DG00599  Sulfadiazine
- D00587  Sulfadiazine (JAN/USP/INN)  <US>
- D05949  Sulfadiazine sodium (USP)
- D00433  Sulfadiazine, silver (USP); Sulfadiazine silver (JP19)  <JP/US>
- D02516  Sulfamoxole (USAN/INN)
- Long-acting sulfonamide
- DG00600  Sulfadimethoxine
- D01142  Sulfadimethoxine (JAN/USP)
- D08538  Sulfadimethoxine sodium (USP)
- D01216  Sulfalene (USAN); Sulfamethopyrazine (JAN)
- D02450  Sulfametomidine (JAN)
- D02517  Sulfameter (USAN); Sulfametoxydiazine (INN)
- DG00601  Sulfamethoxypyridazine
- D02439  Sulfamethoxypyridazine (INN)
- D08540  Sulfamethoxypyridazine sodium salt
- D07240  Sulfaperin (INN)
- D02435  Sulfamerazine (INN)
- D01954  Sulfaphenazole (JAN/INN)
- D07241  Sulfamazone (INN)
- DG01204  Sulfamonomethoxine
- D01141  Sulfamonomethoxine (JAN/USAN/INN)
- D02001  Sulfamonomethoxine sodium (JAN)
- D05023  Sulfamonomethoxine hydrate (JP19)
- D00580  Sulfadoxine (JAN/USP/INN)
- Mafenide
- D02351  Mafenide (USAN/INN)
- D01166  Mafenide acetate (JAN/USP)  <US>
- D04815  Homosulfamine
- D01127  Sulfatolamide (JAN/INN)
- D07412  Sulfadicramide (INN)
- D02438  Xyloylsulfamine
- D08542  Sulfamidochrysoidine
